Possible Homo sapiens genes, matched automatically to the figure's text: CTNNB1, CDH4, AJUBA

Caption: Cell-cell contacts stimulate CTNNB1 inhibitory effect on osteogenesis differentiation and activate the downstream Hippo pathway effector YAP/TAZ to induce cancer stemness, YAP/TAZ nuclear localization, inflammation, angiogenesis, and cancer cell migration.
Paper: Evidence for AJUBA-catenin-CDH4-linked differentiation resistance of mesenchymal stem cells implies tumorigenesis and progression of head and neck squamous cell carcinoma: a single-cell transcriptome approach. Andres Stucky, et al. Blood Genom. ;5(1):29-39. PMC8346230, F5
Pathway figure: Representative diagram of the molecular interactions among AJUBA, CDH4, and CTNNB1
